Kinase: Tssk4 (testis-specific serine kinase 4)
Organism: Mus musculus
Source: PhosphoSitePlus kinase-substrate dataset
Notation: residue and position, then seven residues on each side, with modifiable residues in lower case

Substrates (4):
- Crem (cAMP responsive element modulator): S84 EILSRRPsYRKILNE in pKID (in vivo and in vitro)
- Hsp90ab1 (heat shock protein 90 alpha (cytosolic), class B member 1): S255 PKIEDVGsDEEDDsG in HSP90 (in vivo and in vitro, human kinase)
- Odf2 (outer dense fiber of sperm tails 2): S95 CLEItPPsSEKLVSV (in vivo and in vitro)
- Tssk4 (testis-specific serine kinase 4): T197 SLSHLSQtYCGSFAY in Pkinase (in vitro)
